Amino Acids (Proline) in Methanothermobacter thermautotrophicus str. Delta H
Subsystem of Casini2022 - genome scale metabolic model (iMTD22IC) of Methanothermobacter thermautotrophicus Delta H (BioModels MODEL2211290001), a genome-scale metabolic model of Methanothermobacter thermautotrophicus str. Delta H. It holds 2 reactions and 2 genes.

- L-Ornithine, (S)-2,5-Diaminopentanoate -> Ammonia + L-Proline in the cytosol. OCD: Ornithine cyclodeaminase (EC 4.3.1.12), encoded by ISG35_07135.
- ATP + L-Proline + TRNA(Pro) -> AMP + Diphosphate + L-Prolyl-tRNA(Pro) + 2 Intracellular proton, H+_c in the cytosol. proS: Prolyl-tRNA synthetase (EC 6.1.1.15), encoded by ISG35_02820.

Genes: ISG35_07135, ISG35_02820